Reaction: alpha-D-glucose + N(4)-(alpha-D-Glc-(1->3)-alpha-D-Glc-(1->3)-alpha-D-Man-(1->2)-alpha-D-Man-(1->2)-alpha-D-Man-(1->3)-[alpha-D-Man-(1->2)-alpha-D-Man-(1->3)-[alpha-D-Man-(1->2)-alpha-D-Man-(1->6)]-alpha-D-Man-(1->6)]-beta-D-Man-(1->4)-beta-D-GlcNAc-(1->4)-beta-D-GlcNAc)-L-Asn residue = N-{alpha-Glc-(1->2)-alpha-Glc-(1->3)-alpha-Glc-(1->3)-alpha-Man-(1->2)-alpha-Man-(1->2)-alpha-Man-(1->3)-[alpha-Man-(1->2)-alpha-Man-(1->3)-[alpha-Man-(1->2)-alpha-Man-(1->6)]-alpha-Man-(1->6)]-beta-Man-(1->4)-beta-GlcNAc-(1->4)-beta-GlcNAc} group + H2O
Not balanced or not checked.
Compounds:
- alpha-D-glucose (MNXM1105027; chebi:17925), C6H12O6, charge 0, SMILES OC[C@H]1O[C@H](O)[C@H](O)[C@@H](O)[C@@H]1O
- N(4)-(alpha-D-Glc-(1->3)-alpha-D-Glc-(1->3)-alpha-D-Man-(1->2)-alpha-D-Man-(1->2)-alpha-D-Man-(1->3)-[alpha-D-Man-(1->2)-alpha-D-Man-(1->3)-[alpha-D-Man-(1->2)-alpha-D-Man-(1->6)]-alpha-D-Man-(1->6)]-beta-D-Man-(1->4)-beta-D-GlcNAc-(1->4)-beta-D-GlcNAc)-L-Asn residue (MNXM63408; chebi:59082), C86H142N4O67*2, charge 0, SMILES [*]N[C@@H](CC(=O)N[C@@H]1O[C@H](CO)[C@@H](O[C@@H]2O[C@H](CO)[C@@H](O[C@@H]3O[C@H](CO[C@H]4O[C@H](CO[C@H]5O[C@H](CO)[C@@H](O)[C@H](O)[C@@H]5O[C@H]5O[C@H](CO)[C@@H](O)[C@H](O)[C@@H]5O)[C@@H](O)[C@H](O[C@H]5O[C@H](CO)[C@@H](O)[C@H](O)[C@@H]5O[C@H]5O[C@H](CO)[C@@H](O)[C@H](O)[C@@H]5O)[C@@H]4O)[C@@H](O)[C@H](O[C@H]4O[C@H](CO)[C@@H](O)[C@H](O)[C@@H]4O[C@H]4O[C@H](CO)[C@@H](O)[C@H](O)[C@@H]4O[C@H]4O[C@H](CO)[C@@H](O)[C@H](O[C@H]5O[C@H](CO)[C@@H](O)[C@H](O[C@H]6O[C@H](CO)[C@@H](O)[C@H](O)[C@H]6O)[C@H]5O)[C@@H]4O)[C@@H]3O)[C@H](O)[C@H]2NC(C)=O)[C@H](O)[C@H]1NC(C)=O)C([*])=O
- N-{alpha-Glc-(1->2)-alpha-Glc-(1->3)-alpha-Glc-(1->3)-alpha-Man-(1->2)-alpha-Man-(1->2)-alpha-Man-(1->3)-[alpha-Man-(1->2)-alpha-Man-(1->3)-[alpha-Man-(1->2)-alpha-Man-(1->6)]-alpha-Man-(1->6)]-beta-Man-(1->4)-beta-GlcNAc-(1->4)-beta-GlcNAc} group (MNXM3310; chebi:59084), C88H147N2O70*, charge 0, SMILES [*][C@@H]1O[C@H](CO)[C@@H](O[C@@H]2O[C@H](CO)[C@@H](O[C@@H]3O[C@H](CO[C@H]4O[C@H](CO[C@H]5O[C@H](CO)[C@@H](O)[C@H](O)[C@@H]5O[C@H]5O[C@H](CO)[C@@H](O)[C@H](O)[C@@H]5O)[C@@H](O)[C@H](O[C@H]5O[C@H](CO)[C@@H](O)[C@H](O)[C@@H]5O[C@H]5O[C@H](CO)[C@@H](O)[C@H](O)[C@@H]5O)[C@@H]4O)[C@@H](O)[C@H](O[C@H]4O[C@H](CO)[C@@H](O)[C@H](O)[C@@H]4O[C@H]4O[C@H](CO)[C@@H](O)[C@H](O)[C@@H]4O[C@H]4O[C@H](CO)[C@@H](O)[C@H](O[C@H]5O[C@H](CO)[C@@H](O)[C@H](O[C@H]6O[C@H](CO)[C@@H](O)[C@H](O)[C@H]6O[C@H]6O[C@H](CO)[C@@H](O)[C@H](O)[C@H]6O)[C@H]5O)[C@@H]4O)[C@@H]3O)[C@H](O)[C@H]2NC(C)=O)[C@H](O)[C@H]1NC(C)=O
- H2O (WATER; mnx:WATER), H2O, charge 0, SMILES [H]O[H]

The same reaction in each source database:
- ModelSEED: H2O + (Glc)3(GlcNAc)2(Man)9(Asn)1 = alpha-D-Glucose + (Glc)2(GlcNAc)2(Man)9(Asn)1

Names: R_R05979_c

Source identifiers: ModelSEED rxn31490
MetaNetX MNXR179833
